Activation of PUMA and translocation to mitochondria

Organism: Homo sapiens
Source: Reactome R-HSA-139915; GO: positive regulation of protein localization to mitochondrion (GO:1903749)

Puma is transactivated in a p53-dependent manner and by E2F1. Activated Puma is translocated to mitochondria.
References, PMID: 14684737, 11463392

Part of: Activation of BH3-only proteins

Steps in order:

Reaction 1: TP53 binds the BBC3 (PUMA) promoter
Inputs: BBC3 gene + (p-S15,S20-TP53,TP63,TP73):(ASPP1,ASPP2)
Outputs: (p-S15,S20-TP53,TP63,TP73):(PPP1R13B,TP53BP2):BBC3 Gene
Location: nucleoplasm
TP53 (p53) binding sites are found in the promoter (Han et al. 2001) and intron 1 (Nakano and Vousden 2001) of the BBC3 (PUMA) gene, and are necessary for TP53-mediated induction of BBC3 transcription. TP53 family members TP63 (p63) and TP73 (p73) can also bind p53 response elements within the BBC3 gene locus (Bergamaschi et al. 2004, Patel et al. 2008). Formation of the complex between TP53 family members and ASPP proteins PPP1R13B (ASPP1) or TP53BP2 (ASPP2) enhances binding of the p53 family members to the BBC3 gene locus (Bergamaschi et al. 2004, Patel et al. 2008, Wilson et al. 2013).
Where:
  (p-S15,S20-TP53,TP63,TP73):(ASPP1,ASPP2) = complex of ASPP1,ASPP2, p-S15,S20-TP53,TP63,TP73
  ASPP1,ASPP2 = any of PPP1R13B, TP53BP2
  p-S15,S20-TP53,TP63,TP73 = any of p-S15,S20-TP53 Tetramer, p63 tetramer, TP73 Tetramer
  p-S15,S20-TP53 Tetramer = complex of 4 p-S15,S20-TP53
  p-S15,S20-TP53: with O-phospho-L-serine at 20, O-phospho-L-serine at 15
  p63 tetramer = complex of 4 TP63
  TP73 Tetramer = complex of 4 TP73
  (p-S15,S20-TP53,TP63,TP73):(PPP1R13B,TP53BP2):BBC3 Gene = complex of BBC3 gene, (p-S15,S20-TP53,TP63,TP73):(ASPP1,ASPP2)
References, PMID: 14729977, 23365256, 11463392, 11572983, 18676979
Follows, from another pathway: p53 family members bind ASPP1 or ASPP2 (in Regulation of TP53 Activity through Association with Co-factors)
Leads to: step 2

Reaction 2: TP53 stimulates BBC3 (PUMA) expression
Inputs: BBC3 gene [nucleoplasm]
Outputs: BBC3 [cytosol]
Activators (+): (p-S15,S20-TP53,TP63,TP73):(PPP1R13B,TP53BP2):BBC3 Gene [nucleoplasm] (active unit: (p-S15,S20-TP53,TP63,TP73):(ASPP1,ASPP2))
TP53 (p53) stimulates the transcription of BBC3 (PUMA) (p53 upregulated modulator of apoptosis) (Nakano and Vousden 2001). The transcription of BBC3 is also stimulated by p53 family members TP63 (p63) and TP73 (p73) (Bergamaschi et al. 2004, Patel et al. 2008). ASPP proteins PPP1R13B (ASPP1) and TP53BP2 (ASPP2) form a complex with p53 family members and enhance transcriptional activation of BBC3 (Bergamaschi et al. 2004, Patel et al. 2008, Wilson et al. 2013).
References, PMID: 14729977, 23365256, 11463392, 11572983, 18676979
Leads to: step 5

Reaction 3: E2F1 binds BBC3 (PUMA) promoter
Inputs: BBC3 gene + DP1/2:E2F1
Outputs: E2F1:TFDP1:BBC3 Gene
Location: nucleoplasm
E2F1, in complex with TFDP1 (DP-1), binds the promoter of BBC3 (PUMA) gene (Hershko and Ginsberg 2004).
Where:
  DP1/2:E2F1 = complex of E2F1, TFDP1,TFDP2
  TFDP1,TFDP2 = any of TFDP1, TFDP2
  E2F1:TFDP1:BBC3 Gene = complex of BBC3 gene, DP1/2:E2F1
References, PMID: 14684737
Follows, from another pathway: Cyclin D:CDK4/6 phosphorylates RB1 and prevents RB1 binding to E2F1/2/3:DP1/2 complexes (in Cyclin D associated events in G1)
Leads to: step 4

Reaction 4: Transactivation of BBC3 (PUMA) by E2F1
Inputs: BBC3 gene [nucleoplasm]
Outputs: BBC3 [cytosol]
Activators (+): E2F1:TFDP1:BBC3 Gene [nucleoplasm] (active unit: DP1/2:E2F1)
E2F1 directly stimulates the transcription of BBC3 (PUMA) (Hershko and Ginsberg 2004).
References, PMID: 14684737
Leads to: step 5

Reaction 5: Translocation of BBC3 (PUMA) protein to mitochondria
Inputs: BBC3 [cytosol]
Outputs: BBC3 [mitochondrial outer membrane]
It is thought that due to its p53 dependence for expression, PUMA could function as a mediator of p53-induced apoptosis. Newly synthesized PUMA protein translocates to mitochondria and binds to BCL-2 and Bcl-X(L) through a BH3 domain.
References, PMID: 11463391
Leads on, in another pathway, to: BH3 only proteins associate with and inactivate anti-apoptotic BCL-XL (in BH3-only proteins associate with and inactivate anti-apoptotic BCL-2 members); BH3-only proteins associate with and inactivate anti-apoptotic BCL-2 (in BH3-only proteins associate with and inactivate anti-apoptotic BCL-2 members)

Genes (9): BBC3, E2F1, PPP1R13B, TFDP1, TFDP2, TP53, TP53BP2, TP63, TP73